# Thiethylperazine (USAN/INN)
KEGG drug D02354

Properties
Formula: C22H29N3S2
Exact mass: 399.1803
Mol weight: 399.62

Efficacy
Anti-emetic, Antipsychotic, Dopamine D2 receptor antagonist

Targets
DRD2

Pathways of the targets
Neuroactive ligand-receptor interaction (hsa04080)
Dopaminergic synapse (hsa04728)

Interactions
Drug interaction

Class
Neuropsychiatric agent
DG03200  Antipsychotic agent
DG01905  Phenothiazine antipsychotics

Classification
Anatomical Therapeutic Chemical (ATC) classification > R RESPIRATORY SYSTEM > R06 ANTIHISTAMINES FOR SYSTEMIC USE > R06A ANTIHISTAMINES FOR SYSTEMIC USE > R06AD Phenothiazine derivatives > R06AD03 Thiethylperazine
Drug groups > Neuropsychiatric agent > DG03200  Antipsychotic agent > DG01905  Phenothiazine antipsychotics > DG01102  Thiethylperazine
Target-based classification of drugs > G Protein-coupled receptors > Rhodopsin family > Dopamine > DRD2

Comment
Phenothiazine derivative
Same as: C07132
ATC code: R06AD03
Chemical structure group: DG01102

Cross-references
CAS: 1420-55-9
PubChem: 7849413
LigandBox: D02354
NIKKAJI: J3.667F
